Reactions and enzymes of one metabolic pathway
- phenolphthiocerol/phthiocerol/phthiodiolone dimycocerosyl transferase (EC 2.3.1.282): 2 a mycocerosyl-[mycocerosic acid synthase] + a phthiocerol = a dimycocerosyl phthiocerol + 2 holo-[mycocerosic acid synthase]
   note: natural substrates, protein
   ids: MetaCyc RXN-17271; BRENDA BR52684
- long-chain fatty acid adenylase/transferase FadD26 (EC 6.2.1.59); no enzyme assigned: ATP + a long-chain fatty acid = diphosphate + a long-chain fatty-acyl adenylate ester
   note: natural substrates, generic
   ids: MetaCyc RXN-17251; BRENDA BR52955
- mycocerosate synthase (EC 2.3.1.111): long-chain fatty acyl-[mycocerosate synthase] + (S)-methylmalonyl-CoA + NADPH + H+ = mycocerosyl-[mycocerosate synthase] + coenzyme A + CO2 + NADP+ + H2O
   note: In this generic reaction, which described the biosynthesis of both tri-methylated and tereamethylated mycocerosic acids, n can be either 3 or 4.; natural substrates, generic, protein
   ids: MetaCyc RXN-18052
- no enzyme assigned: long-chain fatty-acyl adenylate ester + holo-[mycocerosate synthase] = long-chain fatty acyl-[mycocerosate synthase] + AMP + H+
   note: natural substrates, generic, protein
   ids: MetaCyc RXN-18532
Gene names in square brackets are Swiss-Prot proteins with that EC number.

Pathway: dimycocerosyl phthiocerol biosynthesis (MetaCyc pathway; reactions matched in BKMS-react)